G00012 (cpd29769) in ModelSEED biochemistry

Formed in:
- 4 H2O + G00011 <=> 4 D-Mannose + G00012 (rxn31290, EC 3.2.1.113)
Consumed in:
- UDP-N-acetylglucosamine + G00012 <=> UDP + G00013 (rxn31291, EC 2.4.1.101)